Curated chemical-gene interactions, Comparative Toxicogenomics Database (part 1 of 2)
Organism: Mus musculus

The compound results in increased expression of mRNA:
- Gclc, Gclm, Nqo1 (PMID 22851183)

The compound results in decreased expression of mRNA:
- Fabp4, Pck1 (PMID 30920877)

The compound analog results in increased expression of mRNA:
- Gclc (PMID 22851183)

The compound results in decreased expression of protein:
- Pparg (PMID 30328325)

Interactions in context:
- the compound inhibits the reaction [Niacin results in increased expression of ABCA1 mRNA] (PMID 19797938)
- [the compound co-treated with perfluorohexanesulfonic acid] results in decreased expression of ACADM mRNA (PMID 39111555)
- the compound inhibits the reaction [icaritin inhibits the reaction [TGFB1 protein results in increased expression of ACTA2 mRNA]] (PMID 34153405)
- the compound inhibits the reaction [icaritin inhibits the reaction [TGFB1 protein results in increased expression of ACTA2 protein]] (PMID 34153405)
- [the compound co-treated with perfluorohexanesulfonic acid] results in decreased expression of ADIPOQ mRNA (PMID 39111555)
- the compound inhibits the reaction [Benzbromarone results in increased expression of ADIPOQ mRNA] (PMID 19048458)
- the compound inhibits the reaction [butylparaben results in increased expression of ADIPOQ mRNA] (PMID 22956630)
- the compound inhibits the reaction [perfluorohexanesulfonic acid results in increased expression of ADIPOQ mRNA] (PMID 39111555)
- the compound inhibits the reaction [Pioglitazone results in increased expression of ADIPOQ mRNA] (PMID 19048458)
- the compound inhibits the reaction [shogaol results in increased expression of ADIPOQ mRNA] (PMID 18577375)
- the compound inhibits the reaction [gypenoside LXXV results in increased phosphorylation of AKT1 protein] (PMID 35192202)
- the compound inhibits the reaction [Niacin promotes the reaction [APOA1 protein results in increased export of Cholesterol]] (PMID 19797938)
- the compound inhibits the reaction [polygalacic acid inhibits the reaction [APP protein alternative form affects the localization of RELA protein]] (PMID 38421141)
- the compound inhibits the reaction [polygalacic acid inhibits the reaction [APP protein alternative form results in increased expression of PPARG protein]] (PMID 38421141)
- the compound inhibits the reaction [polygalacic acid inhibits the reaction [APP protein alternative form results in increased phosphorylation of NFKBIA protein]] (PMID 38421141)
- the compound inhibits the reaction [polygalacic acid inhibits the reaction [APP protein alternative form results in increased phosphorylation of RELA protein]] (PMID 38421141)
- the compound inhibits the reaction [polygalacic acid inhibits the reaction [APP protein alternative form results in increased secretion of IL1B protein]] (PMID 38421141)
- the compound inhibits the reaction [polygalacic acid inhibits the reaction [APP protein alternative form results in increased secretion of IL6 protein]] (PMID 38421141)
- the compound inhibits the reaction [polygalacic acid inhibits the reaction [APP protein alternative form results in increased secretion of TNF protein]] (PMID 38421141)
- the compound affects the reaction [caryophyllene inhibits the reaction [lipopolysaccharide, E coli O55-B5 results in decreased expression of ARG1 protein]] (PMID 30620895)
- the compound inhibits the reaction [[Selenium co-treated with IL4 protein] results in increased activity of ARG1 protein] (PMID 21775527)
- the compound promotes the reaction [Dibutyl Phthalate results in increased activity of CASP3 protein] (PMID 27581038)
- the compound inhibits the reaction [Ursolic Acid inhibits the reaction [[IFNG protein co-treated with Lipopolysaccharides] results in increased expression of CD86 mRNA]] (PMID 37019307)
- the compound inhibits the reaction [butylparaben results in increased expression of CEBPA mRNA] (PMID 22956630)
- the compound inhibits the reaction [[Dexamethasone co-treated with INS1 protein co-treated with 1-Methyl-3-isobutylxanthine co-treated with perfluorooctanoic acid] results in increased expression of CEBPA mRNA] (PMID 29094436)
- the compound inhibits the reaction [Diethylstilbestrol results in increased expression of CEBPA protein] (PMID 22710028)
- the compound promotes the reaction [Ursolic Acid inhibits the reaction [[IFNG protein co-treated with Lipopolysaccharides] results in decreased expression of CHIL3 mRNA]] (PMID 37019307)
- the compound inhibits the reaction [morin inhibits the reaction [COL2A1 protein results in increased expression of FASN mRNA]] (PMID 36121554)
- the compound inhibits the reaction [Troglitazone results in increased activity of CYP1A1 protein] (PMID 18308446)
- [the compound co-treated with perfluorohexanesulfonic acid] results in decreased expression of FABP4 mRNA (PMID 39111555)
- the compound inhibits the reaction [[bisphenol A co-treated with 1-Methyl-3-isobutylxanthine co-treated with INS protein] results in increased expression of FABP4 mRNA] (PMID 27273607)
- the compound inhibits the reaction [[bisphenol A co-treated with 1-Methyl-3-isobutylxanthine co-treated with INS protein] results in increased expression of FABP4 protein] (PMID 27273607)
- the compound inhibits the reaction [[bisphenol S co-treated with 1-Methyl-3-isobutylxanthine co-treated with INS protein] results in increased expression of FABP4 mRNA] (PMID 27273607)
- the compound inhibits the reaction [[bisphenol S co-treated with 1-Methyl-3-isobutylxanthine co-treated with INS protein] results in increased expression of FABP4 protein] (PMID 27273607)
- the compound inhibits the reaction [daidzein results in increased expression of FABP4 mRNA] (PMID 30920877)
- the compound inhibits the reaction [[Dexamethasone co-treated with INS1 protein co-treated with 1-Methyl-3-isobutylxanthine co-treated with perfluorooctanoic acid] results in increased expression of FABP4 mRNA] (PMID 29094436)
- the compound inhibits the reaction [diisononyl phthalate results in increased expression of FABP4 mRNA] (PMID 31546122)
- the compound inhibits the reaction [Genistein results in increased expression of FABP4 mRNA] (PMID 30920877)
- the compound inhibits the reaction [[Rosiglitazone co-treated with 1-Methyl-3-isobutylxanthine co-treated with INS protein] results in increased expression of FABP4 mRNA] (PMID 27273607)
- the compound inhibits the reaction [[Rosiglitazone co-treated with 1-Methyl-3-isobutylxanthine co-treated with INS protein] results in increased expression of FABP4 protein] (PMID 27273607)
- the compound inhibits the reaction [Rosiglitazone results in increased expression of FABP4 mRNA] (PMID 30920877)
- the compound inhibits the reaction [shogaol results in increased expression of FABP4 mRNA] (PMID 18577375)
- [the compound results in decreased activity of PPARG protein] which results in decreased expression of FABP4 mRNA (PMID 20863820)
- [the compound co-treated with perfluorohexanesulfonic acid] results in decreased expression of FABP5 mRNA (PMID 39111555)
- [the compound co-treated with perfluorohexanesulfonic acid] results in increased expression of FADS2 mRNA (PMID 39111555)
- the compound inhibits the reaction [ligustilide inhibits the reaction [lipopolysaccharide, E coli O55-B5 results in increased phosphorylation of FOS protein]] (PMID 33130971)
- the compound inhibits the reaction [astaxanthine results in increased expression of GJA1 protein] (PMID 16091010)
- the compound inhibits the reaction [notoginsenoside R1 results in increased expression of IDE] (PMID 25714973)
- the compound inhibits the reaction [Ursolic Acid inhibits the reaction [[IFNG protein co-treated with Lipopolysaccharides] results in decreased expression of PPARG protein]] (PMID 37019307)
- the compound inhibits the reaction [Ursolic Acid inhibits the reaction [[IFNG protein co-treated with Lipopolysaccharides] results in increased expression of MMP2 mRNA]] (PMID 37019307)
- the compound inhibits the reaction [Ursolic Acid inhibits the reaction [[IFNG protein co-treated with Lipopolysaccharides] results in increased expression of MMP2 protein]] (PMID 37019307)
- the compound inhibits the reaction [Ursolic Acid inhibits the reaction [[IFNG protein co-treated with Lipopolysaccharides] results in increased expression of MMP9 mRNA]] (PMID 37019307)
- the compound inhibits the reaction [Ursolic Acid inhibits the reaction [[IFNG protein co-treated with Lipopolysaccharides] results in increased expression of MMP9 protein]] (PMID 37019307)
- the compound promotes the reaction [Ursolic Acid inhibits the reaction [[IFNG protein co-treated with Lipopolysaccharides] results in decreased expression of TIMP1 mRNA]] (PMID 37019307)
- the compound promotes the reaction [Ursolic Acid inhibits the reaction [[IFNG protein co-treated with Lipopolysaccharides] results in decreased expression of TIMP1 protein]] (PMID 37019307)
- the compound affects the reaction [caryophyllene promotes the reaction [lipopolysaccharide, E coli O55-B5 results in increased secretion of IL10 protein]] (PMID 30620895)
- the compound affects the reaction [caryophyllene inhibits the reaction [lipopolysaccharide, E coli O55-B5 results in increased secretion of IL1B protein]] (PMID 30620895)
- the compound inhibits the reaction [geraniol inhibits the reaction [[lipopolysaccharide, E coli O55-B5 co-treated with Galactosamine] results in increased expression of IL1B protein]] (PMID 30550845)
- the compound inhibits the reaction [ligustilide inhibits the reaction [lipopolysaccharide, E coli O55-B5 results in increased expression of IL1B mRNA]] (PMID 33130971)
- the compound inhibits the reaction [ligustilide inhibits the reaction [lipopolysaccharide, E coli O55-B5 results in increased secretion of IL1B protein]] (PMID 33130971)
- the compound inhibits the reaction [nuciferine inhibits the reaction [lipopolysaccharide, E coli O55-B5 results in increased secretion of IL1B protein]] (PMID 30056259)
- [VCE-003 co-treated with the compound] inhibits the reaction [lipopolysaccharide, E coli O55-B5 results in increased expression of IL1B mRNA] (PMID 29338785)
- the compound inhibits the reaction [[Selenium co-treated with IL4 protein] results in increased expression of MRC1 mRNA] (PMID 21775527)
- the compound inhibits the reaction [ligustilide inhibits the reaction [lipopolysaccharide, E coli O55-B5 results in increased expression of IL6 mRNA]] (PMID 33130971)
- the compound inhibits the reaction [ligustilide inhibits the reaction [lipopolysaccharide, E coli O55-B5 results in increased secretion of IL6 protein]] (PMID 33130971)
- the compound inhibits the reaction [[bisphenol A co-treated with 1-Methyl-3-isobutylxanthine co-treated with INS protein] results in increased expression of LPL mRNA] (PMID 27273607)
- the compound inhibits the reaction [[bisphenol A co-treated with 1-Methyl-3-isobutylxanthine co-treated with INS protein] results in increased expression of LPL protein] (PMID 27273607)
- the compound inhibits the reaction [[bisphenol S co-treated with 1-Methyl-3-isobutylxanthine co-treated with INS protein] results in increased expression of LPL mRNA] (PMID 27273607)
- the compound inhibits the reaction [[bisphenol S co-treated with 1-Methyl-3-isobutylxanthine co-treated with INS protein] results in increased expression of LPL protein] (PMID 27273607)
- the compound inhibits the reaction [[Rosiglitazone co-treated with 1-Methyl-3-isobutylxanthine co-treated with INS protein] results in increased expression of LPL mRNA] (PMID 27273607)
- the compound inhibits the reaction [[Rosiglitazone co-treated with 1-Methyl-3-isobutylxanthine co-treated with INS protein] results in increased expression of LPL protein] (PMID 27273607)
- the compound inhibits the reaction [[Dexamethasone co-treated with INS1 protein co-treated with 1-Methyl-3-isobutylxanthine co-treated with perfluorooctanoic acid] results in increased expression of LPL mRNA] (PMID 29094436)
- the compound inhibits the reaction [[Dexamethasone co-treated with INS1 protein co-treated with 1-Methyl-3-isobutylxanthine co-treated with perfluorooctanoic acid] results in increased expression of PPARG mRNA] (PMID 29094436)
- the compound inhibits the reaction [[Dexamethasone co-treated with INS1 protein co-treated with 1-Methyl-3-isobutylxanthine co-treated with perfluorooctanoic acid] results in increased expression of PPARG protein] (PMID 29094436)
- the compound inhibits the reaction [gypenoside LXXV results in decreased expression of and results in decreased phosphorylation of IRS1 protein] (PMID 35192202)
- the compound inhibits the reaction [ligustilide inhibits the reaction [lipopolysaccharide, E coli O55-B5 results in increased phosphorylation of and affects the localization of JUN protein]] (PMID 33130971)
- the compound inhibits the reaction [LEPR protein affects the expression of OGG1 protein] (PMID 35472412)
- the compound inhibits the reaction [LEPR protein affects the expression of XRCC1 protein] (PMID 35472412)
- the compound inhibits the reaction [15-deoxy-delta(12,14)-prostaglandin J2 results in decreased activity of and results in decreased expression of MMP9 protein] (PMID 19997048)
- the compound inhibits the reaction [15-deoxy-delta(12,14)-prostaglandin J2 results in decreased expression of MMP9 mRNA] (PMID 19997048)
- the compound inhibits the reaction [geraniol inhibits the reaction [[lipopolysaccharide, E coli O55-B5 co-treated with Galactosamine] results in increased activity of MPO protein]] (PMID 30550845)
- the compound promotes the reaction [dinitrobenzenesulfonic acid results in increased activity of MPO protein] (PMID 27625036)
- [the compound results in decreased activity of PPARG protein] which results in decreased expression of NAMPT mRNA (PMID 20863820)
- [the compound results in decreased activity of PPARG protein] which results in decreased expression of NAMPT protein (PMID 20863820)
- NFE2L2 protein affects the susceptibility to the compound (PMID 22851183)
- the compound inhibits the reaction [15-deoxy-delta(12,14)-prostaglandin J2 results in decreased activity of and results in decreased expression of NOS2 protein] (PMID 19997048)
- the compound inhibits the reaction [15-deoxy-delta(12,14)-prostaglandin J2 results in decreased expression of NOS2 mRNA] (PMID 19997048)
- the compound inhibits the reaction [ligustilide inhibits the reaction [lipopolysaccharide, E coli O55-B5 results in increased expression of NOS2 mRNA]] (PMID 33130971)
- the compound inhibits the reaction [Telmisartan results in increased expression of NOS3 protein] (PMID 21156825)
- the compound inhibits the reaction [Telmisartan results in increased phosphorylation of NOS3 protein] (PMID 21156825)
- [the compound co-treated with perfluorohexanesulfonic acid] results in decreased expression of NR1H3 mRNA (PMID 39111555)
- the compound inhibits the reaction [Niacin results in increased expression of NR1H3 mRNA] (PMID 19797938)
- [the compound co-treated with perfluorohexanesulfonic acid] results in decreased expression of PCK1 mRNA (PMID 39111555)
- [the compound co-treated with perfluorohexanesulfonic acid] results in decreased expression of PLIN1 mRNA (PMID 39111555)
- [the compound co-treated with perfluorohexanesulfonic acid] results in decreased expression of PLIN5 mRNA (PMID 39111555)
- the compound binds to and results in decreased activity of PPARG protein (PMID 19797938)
- the compound inhibits the reaction [butylparaben results in increased expression of PPARG mRNA] (PMID 22956630)
- the compound inhibits the reaction [Diethylstilbestrol results in increased expression of PPARG protein] (PMID 22710028)
- the compound inhibits the reaction [gypenoside LXXV results in increased expression of PPARG protein] (PMID 35192202)
- the compound inhibits the reaction [morin promotes the reaction [PPARG protein binds to SP1 protein]] (PMID 36121554)
- the compound inhibits the reaction [nimesulide results in increased expression of PPARG mRNA] (PMID 15705899)
- the compound inhibits the reaction [notoginsenoside R1 results in increased expression of PPARG] (PMID 25714973)
- the compound inhibits the reaction [perfluorohexanesulfonic acid results in increased expression of PPARG mRNA] (PMID 39111555)
- the compound inhibits the reaction [tetrabromobisphenol A results in decreased expression of PPARG protein] (PMID 24132472)
- the compound promotes the reaction [PPARG protein results in increased susceptibility to Methamphetamine] (PMID 17019405)
- [the compound results in decreased activity of PPARG protein] which results in decreased expression of RETN mRNA (PMID 20863820)
- [the compound results in decreased activity of PPARG protein] which results in decreased expression of RETN protein (PMID 20863820)
- [the compound results in decreased activity of PPARG protein] which results in decreased expression of SCD1 mRNA (PMID 20863820)
- [the compound results in decreased activity of PPARG protein] which results in decreased susceptibility to Rosiglitazone (PMID 17394460)
- the compound inhibits the reaction [Alitretinoin results in increased expression of PPARGC1A mRNA] (PMID 16513826)
- the compound inhibits the reaction [Rosiglitazone results in increased expression of PPARGC1A mRNA] (PMID 16513826)
- the compound inhibits the reaction [15-deoxy-delta(12,14)-prostaglandin J2 results in decreased activity of and results in decreased expression of PTGS2 protein] (PMID 19997048)
- the compound inhibits the reaction [15-deoxy-delta(12,14)-prostaglandin J2 results in decreased expression of PTGS2 mRNA] (PMID 19997048)
- the compound inhibits the reaction [glyceryl 2-arachidonate inhibits the reaction [Sulfur Dioxide results in increased expression of PTGS2 protein]] (PMID 26209559)
- the compound inhibits the reaction [glyceryl 2-arachidonate inhibits the reaction [Sulfur Dioxide results in increased phosphorylation of RELA protein]] (PMID 26209559)
- the compound inhibits the reaction [ligustilide inhibits the reaction [lipopolysaccharide, E coli O55-B5 results in increased phosphorylation of and affects the localization of RELA protein]] (PMID 33130971)
- the compound inhibits the reaction [Rosiglitazone results in increased expression of SESN1 mRNA] (PMID 19226370)
- the compound inhibits the reaction [gypenoside LXXV affects the localization of SLC2A4 protein] (PMID 36325883)
- the compound inhibits the reaction [gypenoside LXXV results in increased expression of SLC2A4 protein] (PMID 35192202)
- the compound inhibits the reaction [mangiferin promotes the reaction [SLC2A4 protein results in increased uptake of Deoxyglucose]] (PMID 19477051)

Compound: 2-chloro-5-nitrobenzanilide (MeSH C457499)
